MNXR134105: carboxylesterase

Reaction: alpha-Cyano-(6-methoxy-2-naphthyl)-methanol + (2R)-2-(4-Chlorophenyl)-3-methyl butanoate = (S)-alpha-Cyano(6-methoxy-2-naphthyl)-methyl-(2R)-2-(4-chlorophenyl)-3-methyl butanoate + H2O
Not balanced or not checked.
Compounds:
- alpha-Cyano-(6-methoxy-2-naphthyl)-methanol (MNXM162789; sabiorkM:24687), C13H11NO2, charge 0, SMILES COC1=CC=C2C=C(C(O)C#N)C=CC2=C1
- (2R)-2-(4-Chlorophenyl)-3-methyl butanoate (MNXM163955; sabiorkM:24764)
- (S)-alpha-Cyano(6-methoxy-2-naphthyl)-methyl-(2R)-2-(4-chlorophenyl)-3-methyl butanoate (MNXM165379; sabiorkM:24783)
- H2O (WATER; mnx:WATER), H2O, charge 0, SMILES [H]O[H]
EC numbers: 3.1.1.1 (carboxylesterase)

The same reaction in each source database:
- SABIO-RK 9909: H2O + (S)-alpha-Cyano(6-methoxy-2-naphthyl)-methyl-(2R)-2-(4-chlorophenyl)-3-methyl butanoate = (2R)-2-(4-Chlorophenyl)-3-methyl butanoate + (S)-alpha-Cyano(6-methoxy-2-naphthyl)-methanol
